MNXR114717: dTDP-4-ethylamino-3-O-methyl-2,4-dideoxy-L-threo-pentopyranose:calicheamicin-PsAg 4-ethylamino-3-O-methyl-2,4-dideoxy-L-threo-pentosyltransferase

Reaction: dTDP + Calicheamicin alpha1(I) + 3 H(+) = Calicheamicin PsAg + dTDP-4-ethylamino-3-O-methyl-2,4-dideoxy-L-threo-pentopyranose
Mass and charge balanced.
EC numbers: 2.4.2.-

The same reaction in each source database:
- KEGG R11420 (dTDP-4-ethylamino-3-O-methyl-2,4-dideoxy-L-threo-pentopyranose:calicheamicin-PsAg 4-ethylamino-3-O-methyl-2,4-dideoxy-L-threo-pentosyltransferase): dTDP-4-ethylamino-3-O-methyl-2,4-dideoxy-L-threo-pentopyranose + Calicheamicin PsAg <=> dTDP + Calicheamicin alpha1(I)
